hsa-miR-8089
Homo sapiens, miRTarBase

Content: experimentally tested microRNA to target interactions; genes are those of the organism named

Weak evidence from HITS-CLIP, PMID 19536157 (4):
- FAM193A (family with sequence similarity 193 member A)
- INSIG2 (insulin induced gene 2)
- TRMT5 (tRNA methyltransferase 5)
- GPR26 (G protein-coupled receptor 26)

Weak evidence from HITS-CLIP, PMID 23313552 (12):
ZBTB46, MOB3A, ANGEL1, SLC10A6, RNF144B, TBC1D13, TSPYL1, CYBRD1, RIMKLB, DCAF16, GXYLT2, NR2F6

Weak evidence from HITS-CLIP, PMID 23706177 (2):
EVC TET3

Weak evidence from HITS-CLIP, PMID 23824327 (13):
- BMP7 (bone morphogenetic protein 7)
- C8orf17 (chromosome 8 putative open reading frame 17)
- CBS (cystathionine beta-synthase)
- CCNF (cyclin F)
- FAM167B (family with sequence similarity 167 member B)
- HEXA (hexosaminidase subunit alpha)
- LAT2 (linker for activation of T cells family member 2)
- MOB1B (MOB kinase activator 1B)
- NLRC3 (NLR family CARD domain containing 3)
- RASA4 (RAS p21 protein activator 4)
- SYNJ2BP (synaptojanin 2 binding protein)
- TBX2 (T-box transcription factor 2)
- TLX1 (T cell leukemia homeobox 1)

Weak evidence from HITS-CLIP, PMID 27418678 (1):
KLHL3

Weak evidence from HITS-CLIP, PMID 28735896 (2):
LHFPL4, MAN2B2

Weak evidence from PAR-CLIP, PMID 20371350 (13):
RGS19, PCSK9, LBX1, PPFIA4, CDT1, KLK10, NAT10, CDCP1, HNRNPAB, AGO2, MIDN, SP1, EIF4A2

Weak evidence from PAR-CLIP, PMID 21572407 (2):
- PHF8 (PHD finger protein 8)
- SKI (SKI proto-oncogene)

Weak evidence from PAR-CLIP, PMID 22012620 (3):
- TRIM71 (tripartite motif containing 71)
- ADRA2B (adrenoceptor alpha 2B)
- AR (androgen receptor)

Weak evidence from PAR-CLIP, PMID 22100165 (6):
- CHD7 (chromodomain helicase DNA binding protein 7)
- KCNN3 (potassium calcium-activated channel subfamily N member 3)
- NCEH1 (neutral cholesterol ester hydrolase 1)
- RGS6 (regulator of G protein signaling 6)
- SFRP1 (secreted frizzled related protein 1)
- WBP1L (WW domain binding protein 1 like)

Weak evidence from PAR-CLIP, PMID 22291592 (2):
- DPY19L1 (dpy-19 like C-mannosyltransferase 1)
- ADAMTS14 (ADAM metallopeptidase with thrombospondin type 1 motif 14)

Weak evidence from PAR-CLIP, PMID 23446348 (8):
GIGYF1, PPP1R9B, CERS2, SPRING1, RTL8A, KIF18B, NDUFA12, CDKN1B

Weak evidence from PAR-CLIP, PMID 23592263 (16):
PER3, UBE4A, SLC47A1, PEX6, PSMD3, FN3K, UNC13A, IP6K1, EFNA1, UNC5B, IFNLR1, HDAC5, SSTR1, VPS35, B3GALNT2, CLSTN1

Weak evidence from PAR-CLIP, PMID 24398324 (2):
USH1G, ZNF385A

Weak evidence from PAR-CLIP, PMID 26701625 (17):
ZNF251 RGP1 MLLT1 DLG5 CPSF7 DDA1 GTPBP2 NECTIN1 HLA-C PGAM1 NR1H2 TOR2A PKMYT1 G6PD FAM53C NCS1 DAB2IP

Weak evidence from PAR-CLIP, PMID 27292025 (7):
GPRC5C, GDE1, MYBL2, MDK, RNF126, GPRC5B, USP2
